RHEA:27417: nicotinate dehydrogenase (cytochrome)

Enzyme classification: EC 1.17.2.1, nicotinate dehydrogenase (cytochrome)
Equation: 2 Fe(III)-[cytochrome] + nicotinate + H2O = 2 Fe(II)-[cytochrome] + 6-hydroxynicotinate + 2 H(+)
Left side:
- 2 x Fe(III)-[cytochrome]: GENERIC:11777; reactive part Fe(3+) (CHEBI:29034)
- nicotinate: CHEBI:32544; formula C6H4NO2, charge -1; SMILES O=C([O-])c1cccnc1
- H2O [water]: CHEBI:15377; formula H2O, charge 0; SMILES O
Right side:
- 2 x Fe(II)-[cytochrome]: GENERIC:11778; reactive part Fe(2+) (CHEBI:29033)
- 2 x H(+) [hydron]: CHEBI:15378; formula H, charge 1; SMILES [H+]
- 6-hydroxynicotinate [6-hydroxynicotinate(1−)]: CHEBI:57664; formula C6H4NO3, charge -1; SMILES O=C([O-])c1ccc(O)nc1
Reaction SMILES (left to right): [Fe+3].[Fe+3].O=C([O-])C1=CC=CN=C1.[H]O[H]>>[Fe+2].[Fe+2].O=C([O-])C1=CC=C(O)N=C1.[H+].[H+]
Status: approved, chemically balanced.
Cross-references: MetaCyc NICOTINATE-DEHYDROGENASE-RXN; KEGG R09473

Enzymes curated in Swiss-Prot (2 proteins, 1 organisms):
- Pseudomonas putida (strain ATCC 47054 / DSM 6125 / CFBP 8728 / NCIMB 11950 / KT2440): nicB, Nicotinate dehydrogenase subunit B (Q88FX8; experimental; PMID:18678916); nicA, Nicotinate dehydrogenase subunit A (Q88FX9; experimental; PMID:18678916)

Literature: PMID:18678916, PMID:19118407
